The Amoebapore (Amoebapore) Family (TC 1.C.35)

Transporter Classification Database family. Class 1: Channels/Pores; subclass 1.C: Pore-Forming Toxins (Proteins and Peptides). 19 transport systems.

1.C.35.1.1  Amoebapore A Protozoans Amoebapore A of Entamoeba histolytica
  Substrates: molecule
  Protein: EHI_159480 (P34095) - Pore-forming peptide amoebapore A - Entamoeba histolytica (strain ATCC 30459 / HM-1:IMSS / ABRM) - 1 TMS - Cytoplasmic granule
  Structures: 1OF9
  PMIDs: 1396552, 8274224, 1881907, 7715451
  Pfam: PF05184, PF03489

1.C.35.1.2  Amoebapore B Protozoans Amoebapore B of Entamoeba histolytica
  Substrates: molecule
  Protein: EHI_194540 (Q24824) - Pore-forming peptide amoebapore B - Entamoeba histolytica (strain ATCC 30459 / HM-1:IMSS / ABRM) - 1 TMS - Cytoplasmic granule
  PMIDs: 7715451
  Pfam: PF05184, PF03489

1.C.35.1.3  Amoebapore C Protozoans Amoebapore C of Entamoeba histolytica
  Substrates: molecule
  Protein: EHI_118270 (Q24825) - Pore-forming peptide amoebapore C - Entamoeba histolytica (strain ATCC 30459 / HM-1:IMSS / ABRM) - Cytoplasmic granule
  PMIDs: 7715451
  Pfam: PF03489

1.C.35.1.4  Nonpathogenic pore-forming peptide precursor, APNP Protozoans APNP of Entamoeba histolytica
  Substrates: molecule
  Protein: Q07831 - Non-pathogenic pore-forming peptide amoebapore A - Entamoeba histolytica - 1 TMS - Cytoplasm
  PMIDs: 8515772
  Pfam: PF05184, PF03489

1.C.35.1.5  Pore-forming protein-like protein of 79 aas, saposin B type, SapB
  Example: SapB of Steinernema carpocapsae (Entomopathogenic nematode)
  Protein: F2XFM9 - Pore-forming protein-like protein - Steinernema carpocapsae (Entomopathogenic nematode) - 1 TMS

1.C.35.2.1  Cerebroside sulfate activator protein, CSAP or prosaposin (PSAP, GLBA, SAP1) of 524 aas. Saposin A, B, C and D are derived from prosaposin by proteolysis. Saposin-A and C stimulate the hydrolysis of glucosylceramide by beta-glucosylceramidase and galactosylceramide by beta-galactosylceramidase. Saposin-C apparently acts by combining with the enzyme and acidic lipids to form an activated complex, rather than by solubilizing the substrate. Saposin-B stimulates the hydrolysis of galacto-cerebroside sulfate by arylsulfatase A, GM1 gangliosides by β-galactosidase and globotriaosylceramide by α-galactosidase A. Saposin-B forms a solubilizing complex with the substrates of the sphingolipid hydrolases. Saposin-D is a specific sphingomyelin phosphodiesterase activator. Prosaposin behaves as a myelinotrophic and neurotrophic factor; these effects are mediated by its G-protein-coupled receptors, GPR37 and GPR37L1, undergoing ligand-mediated internalization followed by ERK phosphorylation signaling (Hiraiwa et al. 1999).
  Example: CSAP of Homo sapiens [Mammals]
  Substrates: molecule
  Protein: PSAP (P07602) - Prosaposin - Homo sapiens (Human) - 1 TMS - Lysosome
  Structures: 1M12, 1N69, 1SN6, 2DOB, 2GTG, 2QYP, 2R0R, 2R1Q, 2RB3, 2Z9A, 3BQP, 3BQQ, 4DDJ, 4UEX, 4V2O, 6SLR
  OMIM: 176801, 249900, 610539, 611721, 611722
  PMIDs: 2515150, 2498298, 15489334, 2842863, 1612590, 8323276, 1958198, 2013321, 2717620, 8370464, 2825202, 2868718, 3242555, 2209618, 3442600, 2845979, 3048308, 10562467, 7730378, 11180632, 10406958, 12510003, 10510427, 19159218, 12518053, 7866401, 2302219, 2320574, 2019586, 1371116, 2060627, 10196694, 10682309, 11309366, 15773042, 17919309
  Pfam: PF02199, PF05184, PF03489

1.C.35.2.2  Saposin-like protein (Saplip C; SalA) of 157 aas. Important for lipid interactions and lysosomal degradation of several sphingolipids (Vaccaro et al. 1999).
  Example: Saplip C of Dictyostelium discoideum (Slime mold)
  Protein: salA (Q54LG2) - SAPLIP C protein - Dictyostelium discoideum (Slime mold)

1.C.35.2.3  Saposin of 254 aas and 1 N-terminal TMS (Hao et al. 2010).
  Example: Saposin of Steinernema carpocapsae (Entomopathogenic nematode)
  Protein: D6QZN1 - Saposin - Steinernema carpocapsae (Entomopathogenic nematode) - 1 TMS

1.C.35.3.1  Antimicrobial natural killer cell lysin, NK-lysin of 129 aas. NK-lysin is involved in the inducible cytotoxicity of T and NK cells (Andersson et al. 1996). Recombinant NK-lysin inhibits hepatocellular carcinoma metastasis by downregulating FKBP3 and inhibiting oxidative phosphorylation and glycolysis (Fan et al. 2023).
  Example: NK lysin of Sus scrofa [Mammals]
  Substrates: molecule
  Protein: NKL (Q29075) - Antimicrobial peptide NK-lysin - Sus scrofa (Pig) - Secreted
  Structures: 1NKL
  PMIDs: 7737114, 9334742
  Pfam: PF05184, PF03489

1.C.35.3.2  Granulosin of 145 aas and 1 TMS. Functions probably by pore-formation by natural killer (NK) and T lympocyces to combat intracellular parasites, both bacterial and eukaryotic (Dotiwala et al. 2016).
  Example: Granulosin of Homo sapiens [Mammals]
  Substrates: molecule
  Protein: GNLY (P22749) - Granulysin - Homo sapiens (Human) - 1 TMS - Secreted
  Structures: 1L9L
  OMIM: 188855
  PMIDs: 2434598, 2212946, 8423048, 15489334, 10644038, 9756476, 10449094, 12488100
  Pfam: PF03489

1.C.35.3.3  Antimicrobial peptide NK-lysin-like protein of 147 aas and 1 N-terminal TMS. It has two sequential domains, Saposin A (SapA) and SapB.
  Example: NK-lysin-like protein of Grus japonensis (Red-crowned crane)
  Substrates: inorganic ion
  Protein: GAB0200389.1 - antimicrobial peptide NK-lysin-like - Grus japonensis

1.C.35.3.4  Antimicrobial peptide NK-lysin isoform X1 of 240 aas and 1 N-terminal TMS.
  Example: NK-lysin of Taeniopygia guttata (zebra finch)
  Substrates: inorganic ion
  Protein: XP_012425935.4 - antimicrobial peptide NK-lysin isoform X1 - Taeniopygia guttata - 1 TMS

1.C.35.3.5  Uncharacterized protein of 268 aas and 2 TMSs, one N-terminal and one at about residue 140.
  Example: UP of Albula glossodonta
  Substrates: inorganic ion
  Protein: KAG9331054.1 - hypothetical protein JZ751_020404 - Albula glossodonta - 1 TMS

1.C.35.4.1  Countin of 258 aas with 1 N-terminal TMS.
  Example: Countin of Dictyostelium discoideum [Slime molds]
  Substrates: molecule
  Protein: ctnA (Q86IV5) - Countin-1 - Dictyostelium discoideum (Social amoeba) - 1 TMS - Secreted
  PMIDs: 10444594, 12097910, 15875012, 11090633, 11737154, 12117815, 12912898, 16963635

1.C.35.4.2  Countin3 of 237 aas and 1 or 2 TMSs, one at the N-terminus and the second at about residue 80.
  Example: Countin3 of Cavenderia fasciculata
  Protein: XP_004361991.1 - countin3 - Cavenderia fasciculata - 1 TMS

1.C.35.4.3  Uncharacterized protein of 413 aas and 4 clear peaks of hydrophobicity between residues 50 and 200.
  Example: UP of Rotaria sp. Silwood1
  Protein: CAF3709938.1 - unnamed protein product - Rotaria sp. Silwood1 - 4 TMS

1.C.35.4.4  Uncharacterized protein of 120 aas and possibly one TMS near the N-terminus.
  Example: UP of Bugula neritina
  Protein: KAF6029227.1 - hypothetical protein EB796_012463 - Bugula neritina

1.C.35.4.5  Uncharacterized protein of 176 aas and possibly 2 TMSs at about residies 80 and 120.
  Example: UP of Naegleria fowleri
  Protein: XP_044562516.1 - uncharacterized protein FDP41_003125 - Naegleria fowleri

1.C.35.4.6  Uncharacterized protein of 237 aas and one N-terminal TMS.
  Example: UP of Lottia gigantea (owl limpet)
  Protein: XP_009055084.1 - hypothetical protein LOTGIDRAFT_161450 - Lottia gigantea